# PHB2 (prohibitin 2)

Organism: Homo sapiens
Source: TRRUST v2
Content: regulatory links found by sentence-based text mining and checked by hand

Repressed targets (2):
- BTG2 (BTG anti-proliferation factor 2): PMID 19117054
- ARNT (aryl hydrocarbon receptor nuclear translocator): PMID 21256954
